Organism: Bos taurus
Type: enzyme
General function: Involved in hydrogen ion transmembrane transporter acti
Specific function: Mitochondrial membrane ATP synthase (F(1)F(0) ATP synthase or Complex V) produces ATP from ADP in the presence of a proton gradient across the membrane which is generated by electron transport complexes of the respiratory chain. F-type ATPases consist of two structural domains, F(1) - containing the extramembraneous catalytic core and F(0) - containing the membrane proton channel, linked together by a central stalk and a peripheral stalk. During catalysis, ATP synthesis in the catalytic domain of F(1) is coupled via a rotary mechanism of the central stalk subunits to proton translocation. Part of the complex F(0) domain. Minor subunit located with subunit a in the membrane.

Associated metabolites:
Hydrogen

Protein: ATP synthase protein 8 (gene ATP8, UniProt B1NZI9, BMDBP00769)